Reaction: hexanoyl-CoA:acetyl-CoA C-acyltransferase
KEGG reaction R04747

[Equation]
Hexanoyl-CoA + Acetyl-CoA <=> CoA + 3-Oxooctanoyl-CoA

[Compounds]
CoA (C00010, C21H36N7O16P3S)
Acetyl-CoA (C00024, C23H38N7O17P3S)
3-Oxooctanoyl-CoA (C05267, C29H48N7O18P3S)
Hexanoyl-CoA (C05270, C27H46N7O17P3S)

[Substrate-product pairs]
CoA / Hexanoyl-CoA (RC00004)
Acetyl-CoA / 3-Oxooctanoyl-CoA (RC00326)

[Pathways]
Fatty acid elongation (map00062)
Fatty acid degradation (map00071)
Metabolic pathways (map01100)
Fatty acid metabolism (map01212)

[Modules]
Fatty acid elongation in mitochondria (M00085)
beta-Oxidation (M00087)

[Enzymes]
acetyl-CoA C-acyltransferase (EC 2.3.1.16)

[Orthologs]
acetyl-CoA acyltransferase (fadA, fadI, K00632): E. coli fadI, fadA
acetyl-CoA acyltransferase 2 (ACAA2, K07508): human ACAA2
acetyl-CoA acyltransferase (HADHB, K07509): human HADHB
acetyl-CoA acyltransferase 1 (ACAA1, POT1, K07513): human ACAA1; budding yeast POT1; Arabidopsis PKT4, PKT3, KAT5

[Cross-references]
RHEA: 31206
